Microprocessor complex
Type: complex
Organism: Homo sapiens
Identifier: SIGNOR-C356
Members: DGCR8, DROSHA

Targets:
Microprocessor complex (complex) up-regulates NcRNA_processing (phenotype) (indirect). PMID 24581491
Microprocessor complex (complex) up-regulates the quantity of mir-10b (microRNA) by post transcriptional regulation. PMID 34936874